Pyridoxal 5'-phosphate biosynthesis in Bacillus cereus (strain Q1)

Class: Cofactor biosynthesis

Member: Pyridoxal 5'-phosphate synthase subunit PdxS, gene pdxS (BCQ_0016), UniProt B9IYH8, EC 4.3.3.6
  aldehydo-D-ribose 5-phosphate + D-glyceraldehyde 3-phosphate + L-glutamine = pyridoxal 5'-phosphate + L-glutamate + phosphate + 3 H2O + H(+) [RHEA:31507]
  Function: Catalyzes the formation of pyridoxal 5'-phosphate from ribose 5-phosphate (RBP), glyceraldehyde 3-phosphate (G3P) and ammonia. The ammonia is provided by the PdxT subunit. Can also use ribulose 5-phosphate and dihydroxyacetone phosphate as substrates, resulting from enzyme-catalyzed isomerization of RBP and G3P, respectively.
  Evidence for the pathway: by sequence model
Member: Pyridoxal 5'-phosphate synthase subunit PdxT, gene pdxT (BCQ_0017), UniProt B9IYH9, EC 4.3.3.6, 3.5.1.2
  aldehydo-D-ribose 5-phosphate + D-glyceraldehyde 3-phosphate + L-glutamine = pyridoxal 5'-phosphate + L-glutamate + phosphate + 3 H2O + H(+) [RHEA:31507]
  L-glutamine + H2O = L-glutamate + NH4(+) [RHEA:15889]
  Function: Catalyzes the hydrolysis of glutamine to glutamate and ammonia as part of the biosynthesis of pyridoxal 5'-phosphate. The resulting ammonia molecule is channeled to the active site of PdxS.
  Evidence for the pathway: by sequence model
